Pathway: glycine biosynthesis
Organism: Campylobacter concisus (strain 13826)

Class: Amino-acid biosynthesis

Sub-pathway: glycine from L-serine
Step 1 of 1: Serine hydroxymethyltransferase, gene glyA (Ccon26_16190), UniProt A7ZFA4, EC 2.1.2.1
  (6R)-5,10-methylene-5,6,7,8-tetrahydrofolate + glycine + H2O = (6S)-5,6,7,8-tetrahydrofolate + L-serine [RHEA:15481]
  Cofactors: pyridoxal 5'-phosphate
  Location: Cytoplasm
  Evidence for the pathway: by sequence model
